Organism: Homo sapiens
Source: Surfaceome, functional category of intercellular communication
Parent category: receptor

Members (24):
1. CD27, CD40, EDA2R, EDAR, FAS, LTBR, NGFR, RELT, TNFRSF10A, TNFRSF10C, TNFRSF10D, TNFRSF11A, TNFRSF13B, TNFRSF14, TNFRSF17, TNFRSF18, TNFRSF19, TNFRSF1A, TNFRSF1B, TNFRSF21, TNFRSF25, TNFRSF4, TNFRSF8, TNFRSF9

Category: tnfngf